Organism: Arabidopsis thaliana (Mouse-ear cress)

Member: Xylulose kinase 2, gene XK2 (At5g49650), UniProt Q949W8, EC 2.7.1.17
  D-xylulose + ATP = D-xylulose 5-phosphate + ADP + H(+) [RHEA:10964] PMID:16920870
  Cofactors: a divalent metal cation
  Regulation: Repressed by oxo-clomazone (keto-clomazone), a bleaching herbicide.
  Location: Cytoplasm
  Function: Mediates 1-deoxy-D-xylulose (DX) phosphorylation in the cytoplasm prior to the translocation of 1-deoxy-D-xylulose 5-phosphate into plastids. Can also phosphorylate D-xylulose (Xyl). Uses preferentially ATP as cosubstrate.
  Evidence for the pathway: curator inference (PMID:16920870)

Pathway: carotenoid biosynthesis (isoprenoid biosynthesis) in Arabidopsis thaliana (Mouse-ear cress).
